hsa-miR-4647
Homo sapiens, miRTarBase

Content: experimentally tested microRNA to target interactions; genes are those of the organism named

Weak evidence from HITS-CLIP, PMID 23313552 (2):
- CHST6 (carbohydrate sulfotransferase 6)
- TACO1 (translational activator of cytochrome c oxidase I)

Weak evidence from HITS-CLIP, PMID 23824327 (9):
- C19orf44 (chromosome 19 open reading frame 44)
- FAHD1 (FAH domain containing oxaloacetate decarboxylase 1)
- LPP (LIM domain containing preferred translocation partner in lipoma)
- MED28 (mediator complex subunit 28)
- NLRP12 (NLR family pyrin domain containing 12)
- SLC24A4 (solute carrier family 24 member 4)
- TMEM91 (transmembrane protein 91)
- TRIM10 (tripartite motif containing 10)
- ZNF347 (zinc finger protein 347)

Weak evidence from HITS-CLIP, PMID 27418678 (3):
- MNT (MAX network transcriptional repressor)
- NFKBIB (NFKB inhibitor beta)
- PYGO1 (pygopus family PHD finger 1)

Weak evidence from PAR-CLIP, PMID 20371350 (7):
- PBX2P1 (PBX homeobox 2 pseudogene 1)
- ZNF284 (zinc finger protein 284)
- SMG1 (SMG1 nonsense mediated mRNA decay associated PI3K related kinase)
- SCOC (short coiled-coil protein)
- CLEC2D (C-type lectin domain family 2 member D)
- SPRY1 (sprouty RTK signaling antagonist 1)
- ZNF708 (zinc finger protein 708)

Weak evidence from PAR-CLIP, PMID 21572407 (11):
PPIC, MYC, CCNK, RTN4, RRN3, GEMIN2, CEP350, DNAJA2, ZNF585B, SRPRB, TRUB1

Weak evidence from PAR-CLIP, PMID 22012620 (11):
- SLC25A36 (solute carrier family 25 member 36)
- ANP32E (acidic nuclear phosphoprotein 32 family member E)
- MAOB (monoamine oxidase B)
- ARHGAP15 (Rho GTPase activating protein 15)
- WEE1 (WEE1 G2 checkpoint kinase)
- FBXO32 (F-box protein 32)
- GDI2 (GDP dissociation inhibitor 2)
- SUZ12 (SUZ12 polycomb repressive complex 2 subunit)
- TNPO1 (transportin 1)
- ZNF12 (zinc finger protein 12)
- INIP (INTS3 and NABP interacting protein)

Weak evidence from PAR-CLIP, PMID 22100165 (6):
- TBC1D19 (TBC1 domain family member 19)
- TTLL7 (tubulin tyrosine ligase like 7)
- IL17RA (interleukin 17 receptor A)
- KRT78 (keratin 78)
- SCRN1 (secernin 1)
- PPARA (peroxisome proliferator activated receptor alpha)

Weak evidence from PAR-CLIP, PMID 23446348 (5):
- FBXL13 (F-box and leucine rich repeat protein 13)
- FICD (FIC domain protein adenylyltransferase)
- LINC02872 (long independently transcribed non-coding RNA 2872)
- NUCKS1 (nuclear casein kinase and cyclin dependent kinase substrate 1)
- TRIM72 (tripartite motif containing 72)

Weak evidence from PAR-CLIP, PMID 23592263 (21):
- ARID5B (AT-rich interaction domain 5B)
- ASPH (aspartate beta-hydroxylase)
- BCL3 (BCL3 transcription coactivator)
- CAD (carbamoyl-phosphate synthetase 2, aspartate transcarbamylase, and dihydroorotase)
- CEBPD (CCAAT enhancer binding protein delta)
- CS (citrate synthase)
- DDX39B (DExD-box helicase 39B)
- EIF1AX (eukaryotic translation initiation factor 1A X-linked)
- FSTL4 (follistatin like 4)
- H3-3B (H3.3 histone B)
- H3-5 (H3.5 histone)
- KIAA1614 (KIAA1614)
- LETMD1 (LETM1 domain containing 1)
- M6PR (mannose-6-phosphate receptor, cation dependent)
- PDE7B (phosphodiesterase 7B)
- PDZD11 (PDZ domain containing 11)
- RAB14 (RAB14, member RAS oncogene family)
- RHD (Rh blood group D antigen)
- SCD (stearoyl-CoA desaturase)
- TIMCC (TIM double twin CX3C motif chaperone)
- ZBTB33 (zinc finger and BTB domain containing 33)

Weak evidence from PAR-CLIP, PMID 24398324 (2):
- GNG12 (G protein subunit gamma 12)
- XBP1P1 (X-box binding protein 1 pseudogene 1)

Weak evidence from PAR-CLIP, PMID 26701625 (12):
- CDK6 (cyclin dependent kinase 6)
- CXCL8 (C-X-C motif chemokine ligand 8)
- GEN1 (GEN1 structure-specific endonuclease)
- IFNLR1 (interferon lambda receptor 1)
- ITPRID2 (ITPR interacting domain containing 2)
- KCNH2 (potassium voltage-gated channel subfamily H member 2)
- KMT2B (lysine methyltransferase 2B)
- MLF2 (myeloid leukemia factor 2)
- TIMP1 (TIMP metallopeptidase inhibitor 1)
- TRIB1 (tribbles pseudokinase 1)
- TTC9C (tetratricopeptide repeat domain 9C)
- UBE2I (ubiquitin conjugating enzyme E2 I)

Weak evidence from PAR-CLIP, PMID 27292025 (10):
CFAP97D1, DOCK11, GFM1, KRTAP9-6, LRRC1, MRPS23, RESF1, TXNIP, YPEL2, ZNF549
